Organism: Leuconostoc citreum (strain KM20)

Sub-pathway: 4-methyl-5-(2-phosphoethyl)-thiazole from 5-(2-hydroxyethyl)-4-methylthiazole
Step 1 of 1: Hydroxyethylthiazole kinase, gene thiM (LCK_00280), UniProt B1MX61, EC 2.7.1.50
  5-(2-hydroxyethyl)-4-methylthiazole + ATP = 4-methyl-5-(2-phosphooxyethyl)-thiazole + ADP + H(+) [RHEA:24212]
  Cofactors: Mg(2+)
  Function: Catalyzes the phosphorylation of the hydroxyl group of 4-methyl-5-beta-hydroxyethylthiazole (THZ).
  Evidence for the pathway: by sequence model

Sub-pathway: thiamine phosphate from 4-amino-2-methyl-5-diphosphomethylpyrimidine and 4-methyl-5-(2-phosphoethyl)-thiazole
Step 1 of 1: Thiamine-phosphate synthase, gene thiE (LCK_00282), UniProt B1MX63, EC 2.5.1.3
  2-[(2R,5Z)-2-carboxy-4-methylthiazol-5(2H)-ylidene]ethyl phosphate + 4-amino-2-methyl-5-(diphosphooxymethyl)pyrimidine + 2 H(+) = thiamine phosphate + CO2 + diphosphate [RHEA:47844]
  2-(2-carboxy-4-methylthiazol-5-yl)ethyl phosphate + 4-amino-2-methyl-5-(diphosphooxymethyl)pyrimidine + 2 H(+) = thiamine phosphate + CO2 + diphosphate [RHEA:47848]
  4-methyl-5-(2-phosphooxyethyl)-thiazole + 4-amino-2-methyl-5-(diphosphooxymethyl)pyrimidine + H(+) = thiamine phosphate + diphosphate [RHEA:22328]
  Cofactors: Mg(2+)
  Evidence for the pathway: by sequence model

Pathway: thiamine diphosphate biosynthesis (cofactor biosynthesis) in Leuconostoc citreum (strain KM20).
